CHTF18
Organism: Homo sapiens

Complexes listed under this subunit:
1. CTF18-CTF8-DCC1 complex: CHTF8, CHTF18, DSCC1 [CORUM, Compleat, hu.MAP3; PMID 12766176, 12930902]